RHEA:70727: 3-(6-sulfo-alpha-D-quinovosyl)glycerol + H2O = 6-sulfo-alpha-D-quinovose + glycerol

Left side:
- 3-(6-sulfo-alpha-D-quinovosyl)glycerol [3-(α-D-6-sulfoquinovosyl)-sn-glycerol(1−)]: CHEBI:190012; formula C9H17O10S, charge -1; SMILES O=S(=O)([O-])C[C@H]1O[C@H](OC[C@H](O)CO)[C@H](O)[C@@H](O)[C@@H]1O
- H2O [water]: CHEBI:15377; formula H2O, charge 0; SMILES O
Right side:
- 6-sulfo-alpha-D-quinovose [6-sulfo-α-D-quinovose(1−)]: CHEBI:142956; formula C6H11O8S, charge -1; SMILES O=S(=O)([O-])C[C@H]1O[C@H](O)[C@H](O)[C@@H](O)[C@@H]1O
- glycerol: CHEBI:17754; formula C3H8O3, charge 0; SMILES OCC(O)CO
Reaction SMILES (left to right): O=S(=O)([O-])C[C@H]1O[C@H](OC[C@H](O)CO)[C@H](O)[C@@H](O)[C@@H]1O.[H]O[H]>>O=S(=O)([O-])C[C@H]1O[C@H](O)[C@H](O)[C@@H](O)[C@@H]1O.OCC(O)CO
Status: approved, chemically balanced.
Cross-references: EcoCyc RXN-17701; MetaCyc RXN-17701

Enzymes curated in Swiss-Prot (2 proteins, 2 organisms):
- Agrobacterium fabrum (strain C58 / ATCC 33970) (Agrobacterium tumefaciens (strain C58)): smoI, Sulfoquinovosidase (A9CEZ0; physiological direction left-to-right; experimental; PMID:30276262)
- Escherichia coli (strain K12): yihQ, Sulfoquinovosidase (P32138; experimental; PMID:26878550, PMID:30276262)

Literature: PMID:26878550
